ModelSEED model template for core metabolism, version 6. Each reaction is followed by the functional roles that bring it into a model.

D-fructose-1-phosphate <=> Glycerone-phosphate + D-Glyceraldehyde (rxn01870; conditional)
  requires: Fructose-bisphosphate aldolase class II (EC 4.1.2.13)

Name of this pathway: Fructose and mannose metabolism